Reaction: diphosphate (MNXM11) + Acyl-carrier protein (MNXM740694) = 2'-(5''-triphospho-alpha-D-ribosyl)-3'-dephospho-CoA (MNXM733374) + [Lipoyl-carrier protein]-L-lysine (MNXM91491)
Not balanced or not checked.

The same reaction in each source database:
- KEGG: 2'-(5-Triphosphoribosyl)-3'-dephospho-CoA + Apo-[acyl-carrier protein] <=> Acyl-carrier protein + Diphosphate

Names: 2'-(5-triphosphoribosyl)-3'-dephospho-CoA:apo-malonate-decarboxylase 2'-(5-phosphoribosyl)-3'-dephospho-CoA-transferase; citrate lyase holo-[acyl-carrier protein] synthase; malonate decarboxylase holo-[acyl-carrier protein] synthase
EC numbers: 2.7.7.61 (citrate lyase holo-[acyl-carrier protein] synthase); 2.7.7.66 (malonate decarboxylase holo-[acyl-carrier protein] synthase)
Source identifiers: KEGG R10706
MetaNetX MNXR114026
